Pathway figure: Hypothetical model of the mitochondrial NADH:oxidoreductase NDH2 in the mtETC of the malarial parasite
Paper: Arrested Oocyst Maturation in Plasmodium Parasites Lacking Type II NADH:Ubiquinone Dehydrogenase. Katja E. Boysen, et al. J Biol Chem. 2011 Sep 16;286(37):32661-32671. PMC3173203, F1

Caption: Hypothetical model of the mitochondrial NADH:oxidoreductase NDH2 in the mtETC of the malarial parasite. Shown is a schematic of the localization and biochemical function of PbNDH2 (dark blue ellipse). The precise localization to either the internal (mitochondrial matrix) or the external (inter-membrane space) side of the mitochondrial inner membrane remains to be determined. Together with four other Plasmodium mitochondrial dehydrogenases (DHOD) malate:quinone oxidoreductase (MQO), glycerol-3-phosphate dehydrogenase (G3PDH), and succinate dehydrogenase (SDH)), NDH2 likely acts as an electron donor in the mtETC, reducing ubiquinone (Q) to ubiquinol (QH2). DHOD (light blue ellipse), as part of the pyrimidine biosynthesis pathway, is thought to be essential. The antimalarial drug atovaquone targets the complex III, thereby inhibiting the reoxidation of QH2 to Q.
